CellML model, repository ModelEngineering/ExplorerSB: Modeling latently infected cell activation: viral and latent reservoir persistence, and viral blips in HIV-infected patients on potent therapy

Publication: PMID 19834532

This CellML model has been built with the differential expressions in Rong and Perelson's 2009 paper for the initial basic model of latent cell activation using the (1) equations (rong_2009a). This file is known to run in OpenCell and COR, the units have been checked and they are consistent, and the parameter values of the CellML model were taken from Table 1 in the paper. For these values the critical efficacy = 0.5208 so efficacy has been set to 0.4. Unfortunately the simulation output of this CellML model cannot be fully verified as there are no figures in the published paper for the initial model (equations (1)).
ABSTRACT: Although potent combination therapy is usually able to suppress plasma viral loads in HIV-1 patients to below the detection limit of conventional clinical assays, a low level of viremia frequently can be detected in plasma by more sensitive assays. Additionally, many patients experience transient episodes of viremia above the detection limit, termed viral blips, even after being on highly suppressive therapy for many years. An obstacle to viral eradication is the persistence of a latent reservoir for HIV-1 in resting memory CD4(+) T cells. The mechanisms underlying low viral load persistence, slow decay of the latent reservoir, and intermittent viral blips are not fully characterized. The quantitative contributions of residual viral replication to viral and the latent reservoir persistence remain unclear. In this paper, we probe these issues by developing a mathematical model that considers latently infected cell activation in response to stochastic antigenic stimulation. We demonstrate that programmed expansion and contraction of latently infected cells upon immune activation can generate both low-level persistent viremia and intermittent viral blips. Also, a small fraction of activated T cells revert to latency, providing a potential to replenish the latent reservoir. By this means, occasional activation of latently infected cells can explain the variable decay characteristics of the latent reservoir observed in different clinical studies. Finally, we propose a phenomenological model that includes a logistic term representing homeostatic proliferation of latently infected cells. The model is simple but can robustly generate the multiphasic viral decline seen after initiation of therapy, as well as low-level persistent viremia and intermittent HIV-1 blips. Using these models, we provide a quantitative and integrated prospective into the long-term dynamics of HIV-1 and the latent reservoir in the setting of potent antiretroviral therapy.
The original paper reference is cited below:
Modeling latently infected cell activation: viral and latent reservoir persistence, and viral blips in HIV-infected patients on potent therapy, Rong L, Perelson A, 2009, PLoS Computational Biology, 5, (issue 10): e1000533. PubMed ID: 19834532

Component uninfected
  values: lambda = 10000 per ml day, d_T = 0.01 per day, k = 2.4e-08 ml per day, T = 600000 per ml
  d(T)/dtime = lambda - d_T * T - (1 - efficacy) * k * V * T
Component latently_infected
  values: d_0 = 0.001 per day, a_L = 0.1 per day, eta = 0.001, L = 2 per ml
  d(L)/dtime = eta * (1 - efficacy) * k * V * T - d_0 * L - a_L * L
Component productively_infected
  values: delta = 1 per day, T_star = 0.3 per ml
  d(T_star)/dtime = (1 - eta) * (1 - efficacy) * k * V * T - delta * T_star + a_L * L
Component viral_load
  values: N = 2000, c = 23 per day, V = 50 per ml
  d(V)/dtime = N * delta * T_star - c * V
Component drug_efficacy
  values: efficacy = 0.4